MNXR197321: alcohol dehydrogenase

Reaction: NADH + 4-Hydroxyretinal + H(+) = all-trans-4-hydroxyretinol + NAD(+)
Mass and charge balanced.
Compounds:
- NADH (MNXM10; chebi:57945), C21H27N7O14P2, charge -2, SMILES NC(=O)C1=CN([C@@H]2O[C@H](COP(=O)([O-])OP(=O)([O-])OC[C@H]3O[C@@H](N4C=NC5=C4N=CN=C5N)[C@H](O)[C@@H]3O)[C@@H](O)[C@H]2O)C=CC1
- 4-Hydroxyretinal (MNXM1368623; sabiorkM:23375), C20H28O2, charge 0, SMILES CC(C=CC=C(C)C=CC1=C(C)C(O)CCC1(C)C)=CC=O
- H(+) (MNXM1; mnx:PROTON), H, charge 1, SMILES [H+]
- all-trans-4-hydroxyretinol (MNXM730551; chebi:132259), C20H30O2, charge 0, SMILES CC1=C(/C=C/C(C)=C/C=C/C(C)=C/CO)C(C)(C)CCC1O
- NAD(+) (MNXM8; chebi:57540), C21H26N7O14P2, charge -1, SMILES NC(=O)C1=CC=C[N+]([C@@H]2O[C@H](COP(=O)([O-])OP(=O)([O-])OC[C@H]3O[C@@H](N4C=NC5=C4N=CN=C5N)[C@H](O)[C@@H]3O)[C@@H](O)[C@H]2O)=C1
EC numbers: 1.1.1.1 (alcohol dehydrogenase)

The same reaction in each source database:
- SABIO-RK 9560: NAD+ + 4-Hydroxyretinol = NADH + H+ + 4-Hydroxyretinal
